Regulon: LldR regulon
Organism: Burkholderia cepacia AMMD
Source: RegPrecise 3
Regulator type: Transcription factor
Regulation mode: repressor
Size: 5 genes in 2 operons
Method: comparative genomics reconstruction; positions are relative to the first gene's start codon
Biological process: Lactate utilization
Effector: L-lactate
Regulator family: GntR/Others
Regulator locus tag: Bamb_2802
Regulog: LldR - Burkholderia

Regulated operons:
- lldR. Site: AATTGGTTGGGCCAATC at -51 (score 5.3). Genes: lldR (Bamb_2802): Lactate-responsive regulator LldR, GntR family.
- lldE-lldG-lldF-lldP. Site: GATTGGCCCAACCAATT at -107 (score 5.9). Genes: lldE (Bamb_2803): L-lactate dehydrogenase, Fe-S oxidoreductase subunit LldE; lldG (Bamb_2804): L-lactate dehydrogenase, subunit LldG; lldF (Bamb_2805): L-lactate dehydrogenase, Iron-sulfur cluster-binding subunit LldF; lldP (Bamb_2806): L-lactate permease.
